# NCMAP
Organism: Homo sapiens
Identifier: Q5T1S8
Protein name: Noncompact myelin-associated protein

Regulation collected from pathway and interaction resources:
1. ESR2 (Estrogen receptor beta) regulates transcription of NCMAP [PAZAR; PMID 21235772]
2. FOXP3 (Forkhead box protein P3) regulates transcription of NCMAP [HTRIdb; PMID 20554955]
3. TRIM28 (Transcription intermediary factor 1-beta) regulates transcription of NCMAP [PAZAR; PMID 17542650]

Intercellular roles and location: cell surface, plasma membrane, plasma membrane transmembrane, transmembrane, transmembrane predicted